ModelSEED biochemistry: reactions without an EC number (Primary Database) (part 64 of 108)

21104 reactions.

a 1,2-diacyl-sn-glycero-3-phosphocholine + a 1,2-diacyl-sn-glycero-3-phosphoethanolamine <=> H+ + N-acyl-1,2-diacyl-sn-glycero-3-phosphoethanolamine + a monoacyl-sn-glycero-3-phosphocholine
  44656, rxn51954; Rhea 44656, 44657, 44658, 44659; not balanced as written (MI:C:-1/H:-1/O:-1/R:1)
Sphingoid + 1-O-alkyl-2-acyl-sn-glycero-3-phosphocholine <=> H+ + 1-Alkyl-sn-glycero-3-phosphocholine + an N-acylsphing-4-enine
  44660, rxn51955; Rhea 44660, 44661, 44662, 44663
H2O + a 1,2-diacyl-sn-glycero-3-phosphocholine <=> Carboxylic acid + H+ + a monoacyl-sn-glycero-3-phosphocholine
  44664, rxn51956; Rhea 44664, 44665, 44666, 44667; not balanced as written (MI:C:-1/O:-1/R:1|CI:1)
CDP-ribitol + 4-O-[1-D-ribitylphospho-(2R)-1-glycerylphospho]-N-acetyl-beta-D-mannosaminyl-(1->4)-N-acetyl-alpha-D-glucosaminyl di-trans,octa-cis-undecaprenyl diphosphate <=> CMP + H+ + 4-O-[(D-ribitylphospho)(n)-D-ribitylphospho-(2R)-glycerylphospho]-N-acetyl-beta-D-mannosaminyl-(1->4)-N-acetyl-alpha-D-glucosaminyl di-trans,octa-cis-undecaprenyl diphosphate
  44668, rxn51957; Rhea 44668, 44669, 44670, 44671; not balanced as written (CPDFORMERROR)
H2O + L-1-PHOSPHATIDYL-SERINE <=> Carboxylic acid + a 1-acyl-sn-glycero-3-phospho-L-serine
  44672, rxn51958; Rhea 44672, 44673, 44674, 44675
Retinol + a triacyl-sn-glycerol <=> Retinyl ester + Diacylglycerides
  44676, rxn51959; Rhea 44676, 44677, 44678, 44679; not balanced as written (MI:C:-2/H:-1/O:-2/R:1)
ATP + L-1-phosphatidyl-inositols <=> ADP + H+ + 1-Phosphatidyl-1D-myo-inositol 5-phosphate
  44680, rxn51960; Rhea 44680, 44681, 44682, 44683
1-Alkenylglycerophosphoethanolamine + 1-O-alkyl-2-acyl-sn-glycero-3-phosphocholine <=> 1-Alkyl-sn-glycero-3-phosphocholine + 1-O-(1Z-alkenyl)-2-acyl-sn-glycero-3-phosphoethanolamine
  44684, rxn51961; Rhea 44684, 44685, 44686, 44687
H2O + a 2-acylglycerol <=> Carboxylic acid + Glycerol
  44688, rxn51962; Rhea 44688, 44689, 44690, 44691
Hexadecasphinganine + C26-CoA <=> CoA + H+ + N-acylhexadecasphinganine
  44692, rxn51963; Rhea 44692, 44693, 44694, 44695
H2O + a 2-acyl-sn-glycero-3-phosphocholine <=> Carboxylic acid + Glycerophosphocholine
  44696, rxn51964; Rhea 44696, 44697, 44698, 44699
FAD + a 2,3-saturated acyl-CoA <=> FADH2 + a (2E)-enoyl-CoA
  44700, rxn51965; Rhea 44700, 44701, 44702, 44703
H+ + a 2,3-saturated acyl-CoA + oxidized [electron-transfer flavoprotein] <=> Reduced electron-transferring flavoprotein + a (2E)-enoyl-CoA
  44704, rxn51966; Rhea 44704, 44705, 44706, 44707; not balanced as written (CPDFORMERROR)
a 1-acyl-sn-glycero-3-phosphocholine + a 1-acyl-sn-glycero-3-phosphoethanolamine <=> Glycerophosphocholine + a 1,2-diacyl-sn-glycero-3-phosphoethanolamine
  44708, rxn51967; Rhea 44708, 44709, 44710, 44711
H2O + a 1,2-diacylglycerol <=> Carboxylic acid + Glyceride
  44712, rxn51968; Rhea 44712, 44713, 44714, 44715
H2O + Sulfur-Acceptors + 4,4'-diapolycopene-4-al <=> 3 H+ + Donor-H2 + 4,4'-diapolycopene-4-oate
  44716, rxn51969; Rhea 44716, 44717, 44718, 44719; not balanced as written (CI:2)
H2O + a 1-acyl-sn-glycero-3-phosphocholine <=> H+ + Phosphocholine + 1-Acyl-sn-glycerols
  44720, rxn51970; Rhea 44720, 44721, 44722, 44723
NADP + 2,3-saturated fatty aldehyde <=> NADPH + H+ + Alk-2-enals
  44724, rxn51971; Rhea 44724, 44725, 44726, 44727
H2O + 1-Arachidonoylglycerol => H+ + Glycerol + Arachidonate
  44728, rxn51972; Rhea 44728, 44729, 44730, 44731
H2O + 2-(9Z,12Z-octadecadienoyl)-glycerol => H+ + Glycerol + Linoleate
  44732, rxn51973; Rhea 44732, 44733, 44734, 44735
a 2-acylglycerol + a 1,2-diacyl-sn-glycero-3-phosphocholine <=> a 1,2-diacylglycerol + a monoacyl-sn-glycero-3-phosphocholine
  44824, rxn51974; Rhea 44824, 44825, 44826, 44827; not balanced as written (MI:C:-1/H:-1/O:-1/R:1)
UDP-D-galactopyranose + globoside NORint (d18:1(4E)) <=> UDP + H+ + globoside NOR2 (d18:1(4E))
  44836, rxn51975; Rhea 44836, 44837, 44838, 44839
Carnitine + Icosanoyl-CoA <=> CoA + O-eicosanoyl-(R)-carnitine
  44844, rxn51976; dG'0 -0.7 +/- 0.4 kcal/mol (eQuilibrator); Rhea 44844, 44845, 44846, 44847
Carnitine + (9Z)-tetradecenoyl-CoA <=> CoA + O-(9Z)-tetradecenoyl-(R)-carnitine
  44848, rxn51977; dG'0 -0.7 +/- 0.4 kcal/mol (eQuilibrator); Rhea 44848, 44849, 44850, 44851
Carnitine + (5Z)-tetradec-5-enoyl-CoA <=> CoA + O-(5Z)-tetradecenoyl-(R)-carnitine
  44852, rxn51978; dG'0 -0.7 +/- 0.4 kcal/mol (eQuilibrator); Rhea 44852, 44853, 44854, 44855
Carnitine + Oleoyl-CoA <=> CoA + (9Z)-octadec-9-enoylcarnitine
  44856, rxn51979; dG'0 -0.7 +/- 0.4 kcal/mol (eQuilibrator); Rhea 44856, 44857, 44858, 44859
Carnitine + 4,8-dimethylnonanoyl-CoA <=> CoA + O-4,8-dimethylnonanoyl-(R)-carnitine
  44860, rxn51980; dG'0 -0.7 +/- 0.4 kcal/mol (eQuilibrator); Rhea 44860, 44861, 44862, 44863
H2O + a triacyl-sn-glycerol <=> Carboxylic acid + a 1,2-diacylglycerol
  44864, rxn51981; Rhea 44864, 44865, 44866, 44867
Ethanol + a 1,2-diacyl-sn-glycero-3-phosphocholine <=> Choline + 1,2-diacyl-sn-glycero-3-phosphoethanol
  44868, rxn51982; Rhea 44868, 44869, 44870, 44871
H2O + 1,2-dihexadecanoyl-sn-glycero-3-phosphocholine => H+ + Choline + dipalmitoyl phosphatidate
  44872, rxn51983; Rhea 44872, 44873, 44874, 44875
H2O + a 1,3-diacylglycerol <=> Carboxylic acid + 3-acyl-sn-glycerol
  44876, rxn51984; Rhea 44876, 44877, 44878, 44879
ATP + L-threonyl-[receptor-protein] <=> ADP + H+ + O-phospho-L-threonyl-[receptor-protein]
  44880, rxn51985; Rhea 44880, 44881, 44882, 44883; not balanced as written (CPDFORMERROR)
H2O + a cardiolipin <=> H+ + Phosphatidylglycerol + a 1,2-diacyl-sn-glycero-3-phosphate
  44884, rxn51986; Rhea 44884, 44885, 44886, 44887
H2O + 1-O-alkyl-2-acyl-sn-glycero-3-phosphate <=> Carboxylic acid + 1-O-alkyl-sn-glycero-3-phosphate
  44888, rxn51987; Rhea 44888, 44889, 44890, 44891
UDP-D-galactopyranose + an N-(2-hydroxyacyl)-sphinganine <=> UDP + H+ + an N-(2-hydroxyacyl)-beta-D-galactosyl-sphinganine
  44892, rxn51988; Rhea 44892, 44893, 44894, 44895
UDP-D-galactopyranose + a N-(2-hydroxyacyl)sphing-4-enine <=> UDP + H+ + N-(2-hydroxyacyl)-beta-D-galactosyl-sphing-4-enine
  44896, rxn51989; Rhea 44896, 44897, 44898, 44899
NADPH + H+ + sorbyl-CoA => NADP + (3E)-hexenoyl-CoA
  44912, rxn51990; dG'0 -15.5 +/- 0.4 kcal/mol (eQuilibrator); Rhea 44912, 44913, 44914, 44915
NADPH + H+ + trans,trans-2,4-decadienoyl-CoA => NADP + (3E)-dec-3-enoyl-CoA
  44916, rxn51991; dG'0 -15.5 +/- 0.4 kcal/mol (eQuilibrator); Rhea 44916, 44917, 44918, 44919
NADPH + H+ + (2E,4Z,7Z,10Z,13Z,16Z,19Z)-docosaheptaenoyl-CoA => NADP + (3E,7Z,10Z,13Z,16Z,19Z)-docosahexaenoyl-CoA
  44920, rxn51992; dG'0 -15.5 +/- 0.4 kcal/mol (eQuilibrator); Rhea 44920, 44921, 44922, 44923
ATP + CoA + Docosahexaenoic acid <=> PPi + AMP + (4Z,7Z,10Z,13Z,16Z,19Z)-Docosahexaenoyl-CoA
  44932, rxn51993; dG'0 -3.2 +/- 1.6 kcal/mol (dGPredictor); MetaCyc RXN-21762; Rhea 44932, 44933, 44934, 44935
H2O + 1-O-alkyl-2,3-diacyl-sn-glycerol <=> Carboxylic acid + 1-O-alkyl-3-acyl-sn-glycerol
  44940, rxn51994; Rhea 44940, 44941, 44942, 44943
H2O + 1-O-alkyl-3-acyl-sn-glycerol <=> Carboxylic acid + 1-Alkyl-sn-glycerol
  44944, rxn51995; Rhea 44944, 44945, 44946, 44947
H2O + 1-O-alkyl-2,3-diacyl-sn-glycerol <=> Carboxylic acid + 1-O-alkyl-2-acyl-sn-glycerol
  44948, rxn51996; Rhea 44948, 44949, 44950, 44951
Carnitine + Isovaleryl-CoA <=> CoA + O-3-methylbutanoyl-(R)-carnitine
  44984, rxn51997; dG'0 -0.7 +/- 0.4 kcal/mol (eQuilibrator); Rhea 44984, 44985, 44986, 44987
Carnitine + Isobutyryl-CoA <=> CoA + O-isobutanoyl-(R)-carnitine
  44988, rxn51998; dG'0 -0.7 +/- 0.4 kcal/mol (eQuilibrator); Rhea 44988, 44989, 44990, 44991
Carnitine + 2-Methylbutyryl-CoA <=> CoA + O-2-methylbutanoyl-(R)-carnitine
  44992, rxn51999; dG'0 -0.7 +/- 0.4 kcal/mol (eQuilibrator); Rhea 44992, 44993, 44994, 44995
Carnitine + Acetoacetyl-CoA <=> CoA + O-3-oxobutanoyl-(R)-carnitine
  44996, rxn52000; dG'0 2.4 +/- 0.7 kcal/mol (eQuilibrator); Rhea 44996, 44997, 44998, 44999
Carnitine + 3-Hydroxybutanoyl-CoA <=> CoA + O-3-hydroxybutanoyl-(R)-carnitine
  45000, rxn52001; dG'0 -0.7 +/- 0.4 kcal/mol (eQuilibrator); Rhea 45000, 45001, 45002, 45003
Carnitine + 2,6-dimethylheptanoyl-CoA <=> CoA + O-2,6-dimethylheptanoyl-(R)-carnitine
  45004, rxn52002; dG'0 -0.7 +/- 0.4 kcal/mol (eQuilibrator); Rhea 45004, 45005, 45006, 45007
H2O + N-(octadecanoyl)-sphinganine <=> Sphinganine + ocdca
  45008, rxn52003; dG'0 -0.3 +/- 0.4 kcal/mol (eQuilibrator); Rhea 45008, 45009, 45010, 45011
H2O + N-octadecanoyl-4-hydroxysphinganine <=> ocdca + Phytosphingosine
  45012, rxn52004; dG'0 -1.6 +/- 0.5 kcal/mol (eQuilibrator); Rhea 45012, 45013, 45014, 45015
S-Adenosyl-L-methionine + L-glutaminyl-[ribosomal protein uL3] <=> S-Adenosyl-homocysteine + H+ + N(5)-methyl-L-glutaminyl-[ribosomal protein uL3]
  45020, rxn52005; Rhea 45020, 45021, 45022, 45023; not balanced as written (CPDFORMERROR)
NADPH + O2 + H+ + Cholesterol => 2 H2O + NADP + Provitamin D3
  45024, rxn52006; Rhea 45024, 45025, 45026, 45027
H+ + (2S)-Methylsuccinyl-CoA + oxidized [electron-transfer flavoprotein] <=> Mesaconyl-CoA + Reduced electron-transferring flavoprotein
  45028, rxn52007; Rhea 45028, 45029, 45030, 45031; not balanced as written (CPDFORMERROR)
H2O + Hydroxylamine + 4 Fe(III)-[cytochrome c] <=> 5 H+ + Nitrite + 4 Fe(II)-[cytochrome c]
  45032, rxn52008; Rhea 45032, 45033, 45034, 45035; not balanced as written (CPDFORMERROR)
Hydroxylamine + 3 Fe(III)-[cytochrome c] <=> 3 H+ + NO + 3 Fe(II)-[cytochrome c]
  45036, rxn52009; Rhea 45036, 45037, 45038, 45039; not balanced as written (CPDFORMERROR)
Hydroxylamine + 2 Fe(III)-[cytochrome c] <=> 2 H+ + Nitroxyl + 2 Fe(II)-[cytochrome c]
  45040, rxn52010; Rhea 45040, 45041, 45042, 45043; not balanced as written (CPDFORMERROR)
O2 + H+ + Nitroxyl + 2 Fe(II)-[cytochrome c] <=> H2O + Nitrite + 2 Fe(III)-[cytochrome c]
  45044, rxn52011; Rhea 45044, 45045, 45046, 45047; not balanced as written (CPDFORMERROR)
Carnitine + Crotonyl-CoA <=> CoA + O-(2E)-butenoyl-(R)-carnitine
  45052, rxn52012; Rhea 45052, 45053, 45054, 45055
H2O + Oleoylethanolamide <=> Aminoethanol + Oleate
  45060, rxn52013; dG'0 2.5 +/- 0.7 kcal/mol (eQuilibrator); MetaCyc RXN-20506; Rhea 45060, 45061, 45062, 45063
H2O + Palmidrol <=> Aminoethanol + Palmitate
  45064, rxn52014; dG'0 4.8 +/- 0.0 kcal/mol (openTECR); MetaCyc RXN-20507; Rhea 45064, 45065, 45066, 45067
Carnitine + an acyl-CoA <=> CoA + O-Acylcarnitine
  45068, rxn52015; Rhea 45068, 45069, 45070, 45071
O2 + Oleoyl-CoA + reduced [NADPH--hemoprotein reductase] <=> H2O + H+ + (9Z)-18-hydroxyoctadec-9-enoyl-CoA + oxidized [NADPH--hemoprotein reductase]
  45072, rxn52016; Rhea 45072, 45073, 45074, 45075; not balanced as written (CPDFORMERROR)
O2 + Linoleoyl-CoA + reduced [NADPH--hemoprotein reductase] <=> H2O + H+ + 18-hydroxylinoleoyl-CoA + oxidized [NADPH--hemoprotein reductase]
  45076, rxn52017; Rhea 45076, 45077, 45078, 45079; not balanced as written (CPDFORMERROR)
ATP + L-Valine + 3-[[[(2R,3R)-3-carboxyoxiran-2-yl]carbonyl]amino]-L-alanine <=> ADP + Phosphate + H+ + dapdiamide E
  45080, rxn52018; Rhea 45080, 45081, 45082, 45083
O2 + ddca + reduced [NADPH--hemoprotein reductase] <=> H2O + H+ + 7-hydroxydodecanoate + oxidized [NADPH--hemoprotein reductase]
  45084, rxn52019; Rhea 45084, 45085, 45086, 45087; not balanced as written (CPDFORMERROR)
L-Serine + a 1,2-diacyl-sn-glycero-3-phosphocholine <=> Choline + L-1-PHOSPHATIDYL-SERINE
  45088, rxn52020; Rhea 45088, 45089, 45090, 45091
H2O + N-octanoylsphing-4-enine <=> Sphingoid + octanoate
  45092, rxn52021; dG'0 -0.3 +/- 0.4 kcal/mol (eQuilibrator); Rhea 45092, 45093, 45094, 45095
O2 + 2 H+ + 16:1-delta9-CoA + 2 Fe(II)-[cytochrome b5] <=> 2 H2O + 16:2-delta9,12-CoA + 2 Fe(III)-[cytochrome b5]
  45096, rxn52022; Rhea 45096, 45097, 45098, 45099; not balanced as written (CPDFORMERROR)
S-Adenosyl-L-methionine + H+ + 6-demethylmitomycin B <=> S-Adenosyl-homocysteine + mitomycin B
  45100, rxn52023; Rhea 45100, 45101, 45102, 45103
S-Adenosyl-L-methionine + H+ + 6-demethylmitomycin A <=> S-Adenosyl-homocysteine + mitomycin A
  45104, rxn52024; Rhea 45104, 45105, 45106, 45107
O2 + Vitamin E + reduced [NADPH--hemoprotein reductase] <=> H2O + H+ + 13-hydroxy-alpha-tocopherol + oxidized [NADPH--hemoprotein reductase]
  45108, rxn52025; Rhea 45108, 45109, 45110, 45111; not balanced as written (CPDFORMERROR)
NADPH + O2 + H+ + gamma-Tocopherol => H2O + NADP + 13-hydroxy-gamma-tocopherol
  45112, rxn52026; Rhea 45112, 45113, 45114, 45115
NADP + (+)-ipsdienol <=> NADPH + H+ + 2,7-Octadien-4-one, 2-methyl-6-methylene-
  45116, rxn52027; dG'0 5.7 +/- 0.5 kcal/mol (eQuilibrator); Rhea 45116, 45117, 45118, 45119
NAD + (+)-ipsdienol <=> NADH + H+ + 2,7-Octadien-4-one, 2-methyl-6-methylene-
  45120, rxn52028; dG'0 5.7 +/- 0.5 kcal/mol (eQuilibrator); Rhea 45120, 45121, 45122, 45123
H2O + 1,2-(9Z-octadecenoyl)-sn-glycero-3-phosphate => H+ + Oleate + 2-(9Z-octadecenoyl)-sn-glycero-3-phosphate
  45128, rxn52029; dG'0 -5.6 +/- 0.6 kcal/mol (eQuilibrator); Rhea 45128, 45129, 45130, 45131
H2O + 1-Hexadecanoyl-2-(9Z-octadecenoyl)-sn-glycero-3-phosphoethanolamine => H+ + Palmitate + 2-(9Z-octadecenoyl)-sn-glycero-3-phosphoethanolamine
  45132, rxn52030; Rhea 45132, 45133, 45134, 45135
H2O + H+ + Vitamin K1 oxide + 4-carboxy-L-glutamyl-[protein] <=> O2 + CO2 + Phytonadiol + L-glutamyl-[protein]
  45140, rxn52031; Rhea 45140, 45141, 45142, 45143; not balanced as written (CPDFORMERROR)
H2O + 1-16:0-2-18:2-phosphatidylethanolamine => H+ + Palmitate + 2-(9Z,12Z)-octadecadienoyl-sn-glycero-3-phosphoethanolamine
  45164, rxn52032; Rhea 45164, 45165, 45166, 45167
1,2-dihexadecanoyl-sn-glycero-3-phosphocholine + 1,2-(9Z-octadecenoyl)-sn-glycero-3-phosphoethanolamine <=> H+ + 2-hexadecanoyl-sn-glycero-3-phosphocholine + N-hexadecanoyl-1,2-di-(9Z-octadecenoyl)-sn-glycero-3-phosphoethanolamine
  45172, rxn52033; dG'0 -4.5 +/- 0.7 kcal/mol (eQuilibrator); Rhea 45172, 45173, 45174, 45175
1,2-dihexadecanoyl-sn-glycero-3-phosphocholine + 1,2-(9Z-octadecenoyl)-sn-glycero-3-phosphoethanolamine <=> H+ + 1-Palmitoylglycerophosphocholine + N-hexadecanoyl-1,2-di-(9Z-octadecenoyl)-sn-glycero-3-phosphoethanolamine
  45176, rxn52034; dG'0 -5.5 +/- 0.7 kcal/mol (eQuilibrator); Rhea 45176, 45177, 45178, 45179
a 1,2-diacyl-sn-glycero-3-phosphocholine + a 1,2-diacyl-sn-glycero-3-phosphoethanolamine <=> H+ + a 2-acyl-sn-glycero-3-phosphocholine + N-acyl-1,2-diacyl-sn-glycero-3-phosphoethanolamine
  45188, rxn52035; Rhea 45188, 45189, 45190, 45191
a 1,2-diacyl-sn-glycero-3-phosphocholine + a 1,2-diacyl-sn-glycero-3-phosphoethanolamine <=> H+ + a 1-acyl-sn-glycero-3-phosphocholine + N-acyl-1,2-diacyl-sn-glycero-3-phosphoethanolamine
  45192, rxn52036; Rhea 45192, 45193, 45194, 45195
tetrahydrosarcinapterin + methyl-Co(III)-[corrinoid Fe-S protein] <=> H+ + 5-Methyl-H4SPT + Co(I)-[corrinoid Fe-S protein]
  45196, rxn52037; Rhea 45196, 45197, 45198, 45199; not balanced as written (CPDFORMERROR)
Tetrahydrofolate + methyl-Co(III)-[corrinoid Fe-S protein] <=> H+ + 5-Methyltetrahydrofolate + Co(I)-[corrinoid Fe-S protein]
  45200, rxn52038; Rhea 45200, 45201, 45202, 45203; not balanced as written (CPDFORMERROR)
H+ + Methanol + Co(I)-[methanol-specific corrinoid protein] <=> H2O + methyl-Co(III)-[methanol-specific corrinoid protein]
  45204, rxn52039; Rhea 45204, 45205, 45206, 45207; not balanced as written (CPDFORMERROR)
CoM + methyl-Co(III)-[methanol-specific corrinoid protein] <=> H+ + Methyl CoM + Co(I)-[methanol-specific corrinoid protein]
  45208, rxn52040; Rhea 45208, 45209, 45210, 45211; not balanced as written (CPDFORMERROR)
Acetyl-CoA + H+ + Co(I)-[corrinoid Fe-S protein] <=> CoA + CO + methyl-Co(III)-[corrinoid Fe-S protein]
  45212, rxn52041; Rhea 45212, 45213, 45214, 45215; not balanced as written (CPDFORMERROR)
CoM + methyl-Co(III)-[dimethylamine-specific corrinoid protein] <=> H+ + Methyl CoM + Co(I)-[dimethylamine-specific corrinoid protein]
  45216, rxn52042; Rhea 45216, 45217, 45218, 45219; not balanced as written (CPDFORMERROR)
CoM + methyl-Co(III)-[trimethylamine-specific corrinoid protein] <=> H+ + Methyl CoM + Co(I)-[trimethylamine-specific corrinoid protein]
  45220, rxn52043; Rhea 45220, 45221, 45222, 45223; not balanced as written (CPDFORMERROR)
(3E,5Z,8Z,11Z,14Z)-eicosapentaenoyl-CoA <=> (2E,4E,8Z,11Z,14Z)-eicosapentaenoyl-CoA
  45224, rxn52044; dG'0 0.0 +/- 0.0 kcal/mol (eQuilibrator); Rhea 45224, 45225, 45226, 45227
a (3E)-enoyl-CoA <=> TRANS-D2-ENOYL-COA
  45228, rxn52045; Rhea 45228, 45229, 45230, 45231
NADPH + H+ + 2-trans-4-cis-dienoyl-CoAs <=> NADP + a 4,5-saturated-(2E)-enoyl-CoA
  45232, rxn52046; Rhea 45232, 45233, 45234, 45235
O2 + H+ + 2 Reduced adrenodoxin + (25R)-26-oxocholesterol <=> H2O + 2 Oxidized adrenodoxin + (25R)-26-carboxycholesterol
  45236, rxn52047; Rhea 45236, 45237, 45238, 45239; not balanced as written (CPDFORMERROR)
(3E,5Z)-octadienoyl-CoA <=> (2E,4E)-octadienoyl-CoA
  45244, rxn52048; dG'0 0.0 +/- 0.0 kcal/mol (eQuilibrator); Rhea 45244, 45245, 45246, 45247
O2 + 2 H+ + Donor-H2 + 3,4-didehydroisozeaxanthin <=> H2O + Sulfur-Acceptors + 4',4'-dihydroxyechinenone
  45268, rxn52049; Rhea 45268, 45269, 45270, 45271; not balanced as written (CI:-2)
H2O + 12-phosphooxy-(9Z)-octadecenoate => Phosphate + 12-hydroxy-(9Z)-octadecenoate
  45272, rxn52050; dG'0 -3.9 +/- 0.4 kcal/mol (eQuilibrator); Rhea 45272, 45273, 45274, 45275
H2O + 12-phosphooxy-(9E)-octadecenoate => Phosphate + 12-hydroxy-(9E)-octadecenoate
  45276, rxn52051; dG'0 -3.9 +/- 0.4 kcal/mol (eQuilibrator); Rhea 45276, 45277, 45278, 45279
H2O + 12-(phosphooxy)octadecanoate => Phosphate + 12-hydroxyoctadecanoate
  45280, rxn52052; dG'0 -3.9 +/- 0.4 kcal/mol (eQuilibrator); Rhea 45280, 45281, 45282, 45283
Sphingoid + Icosanoyl-CoA <=> CoA + H+ + N-eicosanoyl-sphing-4-enine
  45284, rxn52053; dG'0 -6.7 +/- 0.5 kcal/mol (eQuilibrator); Rhea 45284, 45285, 45286, 45287
2 O2 + 2-Arachidonoylglycerol => 2-glyceryl-prostaglandin G2
  45288, rxn52054; Rhea 45288, 45289, 45290, 45291
2 H+ + Donor-H2 + 2-glyceryl-prostaglandin G2 <=> H2O + Sulfur-Acceptors + 2-glyceryl-prostaglandin H2
  45292, rxn52055; Rhea 45292, 45293, 45294, 45295; not balanced as written (CI:-2)
H2O + a sphingosylphosphocholine <=> H+ + Phosphocholine + Sphingoids
  45296, rxn52056; Rhea 45296, 45297, 45298, 45299
H2O + an N-(acyl)-sphingosylphosphocholine <=> H+ + Phosphocholine + an N-acyl-sphingoid base
  45300, rxn52057; Rhea 45300, 45301, 45302, 45303
NADPH + H+ + prostaglandin D2-ethanolamide <=> NADP + 11beta-prostaglandin F2-ethanolamide
  45308, rxn52058; dG'0 -2.2 +/- 0.4 kcal/mol (eQuilibrator); Rhea 45308, 45309, 45310, 45311
NADPH + H+ + Prostaglandin H2 => NADP + PGF2a
  45312, rxn52059; MetaCyc RXN-21136; Rhea 45312, 45313, 45314, 45315
H2O + N-(15Z-tetracosenoyl)sphing-4-enine-1-phosphocholine => H+ + Phosphocholine + N-(15Z-tetracosenoyl)-sphing-4-enine
  45320, rxn52060; Rhea 45320, 45321, 45322, 45323
H2O + N-(tetracosanoyl)-sphing-4-enine-1-phosphocholine => H+ + Phosphocholine + N-tetracosanoyl-sphing-4-enine
  45324, rxn52061; Rhea 45324, 45325, 45326, 45327
O2 + Dihydroneopterin => Formate + H+ + Glycolaldehyde + 7,8-dihydroxanthopterin
  45332, rxn52062; Rhea 45332, 45333, 45334, 45335
UDP-GalNAc + globoside NOR1 (d18:1(4E)) <=> UDP + H+ + globoside NORint (d18:1(4E))
  45344, rxn52063; Rhea 45344, 45345, 45346, 45347
H2O + N-(5Z,8Z,11Z,14Z-eicosatetraenoyl)-sphing-4-enine <=> Arachidonate + Sphingoid
  45348, rxn52064; dG'0 -1.5 +/- 0.6 kcal/mol (eQuilibrator); Rhea 45348, 45349, 45350, 45351
H2O + N-(11Z-eicosenoyl)-sphing-4-enine <=> Sphingoid + Icosenoic acid
  45356, rxn52065; dG'0 -0.3 +/- 0.4 kcal/mol (eQuilibrator); Rhea 45356, 45357, 45358, 45359
H2O + N-(11Z-eicosenoyl)-sphinganine <=> Sphinganine + Icosenoic acid
  45360, rxn52066; dG'0 -0.3 +/- 0.4 kcal/mol (eQuilibrator); Rhea 45360, 45361, 45362, 45363
H2O + N-(11Z-eicosenoyl)-(4R)-hydroxysphinganine <=> Phytosphingosine + Icosenoic acid
  45364, rxn52067; dG'0 -1.6 +/- 0.5 kcal/mol (eQuilibrator); Rhea 45364, 45365, 45366, 45367
H2O + N-(9Z-octadecenoyl)-(4R)-hydroxysphinganine <=> Oleate + Phytosphingosine
  45368, rxn52068; dG'0 -1.6 +/- 0.5 kcal/mol (eQuilibrator); Rhea 45368, 45369, 45370, 45371
H2O + N-(9Z-octadecenoyl)-sphinganine <=> Oleate + Sphinganine
  45372, rxn52069; dG'0 -0.3 +/- 0.4 kcal/mol (eQuilibrator); Rhea 45372, 45373, 45374, 45375
H2O + N-(5Z,8Z,11Z,14Z-eicosatetraenoyl)-sphinganine <=> Arachidonate + Sphinganine
  45376, rxn52070; dG'0 -1.5 +/- 0.6 kcal/mol (eQuilibrator); Rhea 45376, 45377, 45378, 45379
H2O + N-(5Z,8Z,11Z,14Z-eicosatetraenoyl)-(4R)-hydroxysphinganine <=> Arachidonate + Phytosphingosine
  45380, rxn52071; dG'0 -1.5 +/- 0.6 kcal/mol (eQuilibrator); Rhea 45380, 45381, 45382, 45383
H2O + N-hexadecanoyl-1-(9Z-octadecenoyl)-sn-glycero-3-phosphoethanolamine => H+ + Oleate + N-hexadecanoyl-sn-glycero-3-phosphoethanolamine
  45384, rxn52072; dG'0 -5.7 +/- 0.6 kcal/mol (eQuilibrator); Rhea 45384, 45385, 45386, 45387
H2O + N-octadecanoyl-1-(9Z-octadecenoyl)-sn-glycero-3-phosphoethanolamine => H+ + Oleate + N-octadecanoyl-sn-glycero-3-phospho-ethanolamine
  45388, rxn52073; dG'0 -5.7 +/- 0.6 kcal/mol (eQuilibrator); Rhea 45388, 45389, 45390, 45391
H2O + N-eicosanoyl-1-(9Z-octadecenoyl)-sn-glycero-3-phosphoethanolamine => H+ + Oleate + N-eicosanoyl-sn-glycero-3-phosphoethanolamine
  45392, rxn52074; dG'0 -5.7 +/- 0.6 kcal/mol (eQuilibrator); Rhea 45392, 45393, 45394, 45395
H2O + N,1-di-(9Z-octadecenoyl)-sn-glycero-3-phosphoethanolamine => H+ + Oleate + N-(9Z-octadecenoyl)-sn-glycero-3-phosphoethanolamine
  45396, rxn52075; dG'0 -5.7 +/- 0.6 kcal/mol (eQuilibrator); Rhea 45396, 45397, 45398, 45399
H2O + N-(5Z,8Z,11Z,14Z-eicosatetraenoyl)-1-(9Z-octadecenoyl)-sn-glycero-3-phosphoethanolamine => H+ + Oleate + N-(5Z,8Z,11Z,14Z-eicosatetraenoyl)-sn-glycero-3-phosphoethanolamine
  45400, rxn52076; dG'0 -5.7 +/- 0.6 kcal/mol (eQuilibrator); Rhea 45400, 45401, 45402, 45403
Arachidonyl-CoA + 1-O-(9Z-octadecenyl)-sn-glycero-3-phosphate <=> CoA + 1-O-(9Z-octadecenyl)-2-(5Z,8Z,11Z,14Z-eicosatetraenoyl)-sn-glycero-3-phosphate
  45404, rxn52077; dG'0 -0.3 +/- 0.6 kcal/mol (eQuilibrator); Rhea 45404, 45405, 45406, 45407
H2O + prostaglandin D2-1-glycerol ester => H+ + Glycerol + Prostaglandin D2
  45412, rxn52078; dG'0 -6.7 +/- 0.7 kcal/mol (eQuilibrator); Rhea 45412, 45413, 45414, 45415
H2O + 11-oxo-5Z,9,12E,14E-prostatetraenoate => H+ + Glycerol + 15-Deoxy-PGJ2
  45416, rxn52079; dG'0 -7.7 +/- 0.7 kcal/mol (eQuilibrator); Rhea 45416, 45417, 45418, 45419
H2O + N,1-diacyl-sn-glycero-3-phosphoethanolamine <=> Carboxylic acid + N-acyl-sn-glycero-3-phosphoethanolamine
  45420, rxn52080; Rhea 45420, 45421, 45422, 45423
H2O + N-hexadecanoyl-1,2-di-(9Z-octadecenoyl)-sn-glycero-3-phosphoethanolamine => H+ + Oleate + N-hexadecanoyl-1-(9Z-octadecenoyl)-sn-glycero-3-phosphoethanolamine
  45424, rxn52081; dG'0 -6.7 +/- 0.6 kcal/mol (eQuilibrator); Rhea 45424, 45425, 45426, 45427
H2O + N-(5Z,8Z,11Z,14Z-eicosatetraenoyl)-sn-glycero-3-phosphoethanolamine <=> H+ + Glycerol-3-phosphate + Anandamide
  45428, rxn52082; MetaCyc RXN-20556; Rhea 45428, 45429, 45430, 45431
H2O + N-(9Z-octadecenoyl)-sn-glycero-3-phosphoethanolamine <=> H+ + Glycerol-3-phosphate + Oleoylethanolamide
  45432, rxn52083; Rhea 45432, 45433, 45434, 45435
H2O + N-hexadecanoyl-sn-glycero-3-phosphoethanolamine <=> H+ + Glycerol-3-phosphate + Palmidrol
  45436, rxn52084; Rhea 45436, 45437, 45438, 45439
H2O + N-eicosanoyl-sn-glycero-3-phosphoethanolamine <=> H+ + Glycerol-3-phosphate + N-eicosanoyl ethanolamine
  45440, rxn52085; Rhea 45440, 45441, 45442, 45443
H2O + N-(4Z,7Z,10Z,13Z,16Z,19Z)-docosahexaenoyl-sn-glycero-3-phosphoethanolamine <=> H+ + Glycerol-3-phosphate + N-(4Z,7Z,10Z,13Z,16Z,19Z)-docosahexaenoyl ethanolamine
  45444, rxn52086; Rhea 45444, 45445, 45446, 45447
H2O + N-(dodecanoyl)-sphinganine <=> Sphinganine + ddca
  45448, rxn52087; dG'0 -0.3 +/- 0.4 kcal/mol (eQuilibrator); Rhea 45448, 45449, 45450, 45451
H2O + N-tetradecanoylethanolamine <=> Aminoethanol + Myristic acid
  45452, rxn52088; dG'0 2.5 +/- 0.7 kcal/mol (eQuilibrator); Rhea 45452, 45453, 45454, 45455
H2O + N-dodecanoylethanolamine <=> Aminoethanol + ddca
  45456, rxn52089; dG'0 2.5 +/- 0.7 kcal/mol (eQuilibrator); Rhea 45456, 45457, 45458, 45459
H2O + N-acyl-1,2-diacyl-sn-glycero-3-phosphoethanolamine <=> Carboxylic acid + N,1-diacyl-sn-glycero-3-phosphoethanolamine
  45460, rxn52090; Rhea 45460, 45461, 45462, 45463
O2 + 2 H+ + Icosanoyl-CoA + 2 Fe(II)-[cytochrome b5] <=> 2 H2O + delta5-eicosenoyl-CoA + 2 Fe(III)-[cytochrome b5]
  45464, rxn52091; Rhea 45464, 45465, 45466, 45467; not balanced as written (CPDFORMERROR)
H2O + 1,2-dihexadecanoyl-sn-glycero-3-phospho-(1'-sn-glycerol) => H+ + Palmitate + 1-acyl-sn-glycero-3-phosphoglycerol (n-C16:0)
  45472, rxn52092; Rhea 45472, 45473, 45474, 45475
1,2-(9Z-octadecenoyl)-sn-glycero-3-phosphoethanolamine + 1-hexadecanoyl-2-(5Z,8Z,11Z,14Z-eicosatetraenoyl)-sn-glycero-3-phosphocholine <=> H+ + 1-Palmitoylglycerophosphocholine + N-(5Z,8Z,11Z,14Z-eicosatetraenoyl)-1,2-di-(9Z-octadecenoyl)-sn-glycero-3-phosphoethanolamine
  45476, rxn52093; dG'0 -5.5 +/- 0.7 kcal/mol (eQuilibrator); Rhea 45476, 45477, 45478, 45479
phycocyanobilin-L-cysteinyl(84)-[C-phycocyanin beta-subunit] <=> (2R,3E)-phycocyanobilin + apo-L-cysteinyl(84)-[C-phycocyanin beta-subunit]
  45488, rxn52094; Rhea 45488, 45489, 45490, 45491; not balanced as written (CPDFORMERROR)
phycocyanobilin-L-cysteinyl(84)-[phycoerythrocyanin beta-subunit] <=> (2R,3E)-phycocyanobilin + apo-L-cysteinyl(84)-[phycoerythrocyanin beta-subunit]
  45492, rxn52095; Rhea 45492, 45493, 45494, 45495; not balanced as written (CPDFORMERROR)
phycocyanobilin-L-cysteinyl(84)-[allophycocyanin alpha-subunit] <=> (2R,3E)-phycocyanobilin + apo-L-cysteinyl(84)-[allophycocyanin alpha-subunit]
  45496, rxn52096; Rhea 45496, 45497, 45498, 45499; not balanced as written (CPDFORMERROR)
phycocyanobilin-L-cysteinyl(84)-[allophycocyanin beta-subunit] <=> (2R,3E)-phycocyanobilin + apo-L-cysteinyl(84)-[allophycocyanin beta-subunit]
  45500, rxn52097; Rhea 45500, 45501, 45502, 45503; not balanced as written (CPDFORMERROR)
phycoerythrobilin-L-cysteinyl(84)-[C-phycoerythrin alpha-subunit] <=> (2R,3E)-phycoerythrobilin + apo-L-cysteinyl(84)-[C-phycoerythrin alpha-subunit]
  45504, rxn52098; Rhea 45504, 45505, 45506, 45507; not balanced as written (CPDFORMERROR)
phycoerythrobilin-L-cysteinyl(84)-[C-phycoerythrin beta-subunit] <=> (2R,3E)-phycoerythrobilin + apo-L-cysteinyl(84)-[C-phycoerythrin beta-subunit]
  45508, rxn52099; Rhea 45508, 45509, 45510, 45511; not balanced as written (CPDFORMERROR)
phycocyanobilin-L-cysteinyl(155)-[C-phycocyanin beta-subunit] <=> (2R,3E)-phycocyanobilin + apo-L-cysteinyl(155)-[C-phycocyanin beta-subunit]
  45512, rxn52100; Rhea 45512, 45513, 45514, 45515; not balanced as written (CPDFORMERROR)
phycocyanobilin-L-cysteinyl(155)-[phycoerythrocyanin beta-subunit] <=> (2R,3E)-phycocyanobilin + apo-L-cysteinyl(155)-[phycoerythrocyanin beta-subunit]
  45516, rxn52101; Rhea 45516, 45517, 45518, 45519; not balanced as written (CPDFORMERROR)
phycoviolobilin-L-cysteinyl(84)-[phycoerythrocyanin alpha-subunit] <=> (2R,3E)-phycocyanobilin + apo-L-cysteinyl(84)-[phycoerythrocyanin alpha-subunit]
  45520, rxn52102; Rhea 45520, 45521, 45522, 45523; not balanced as written (CPDFORMERROR)
phycocyanobilin-L-cysteinyl(84)-[C-phycocyanin alpha-subunit] <=> (2R,3E)-phycocyanobilin + apo-L-cysteinyl(84)-[C-phycocyanin alpha-subunit]
  45524, rxn52103; Rhea 45524, 45525, 45526, 45527; not balanced as written (CPDFORMERROR)
H2O + N-(5Z,8Z,11Z,14Z-eicosatetraenoyl)-1,2-di-(9Z-octadecenoyl)-sn-glycero-3-phosphoethanolamine <=> H+ + Anandamide + 1,2-(9Z-octadecenoyl)-sn-glycero-3-phosphate
  45528, rxn52104; Rhea 45528, 45529, 45530, 45531
H2O + N,1,2-tri-(9Z-octadecenoyl)-sn-glycero-3-phosphoethanolamine <=> H+ + 1,2-(9Z-octadecenoyl)-sn-glycero-3-phosphate + Oleoylethanolamide
  45532, rxn52105; Rhea 45532, 45533, 45534, 45535
H2O + N-octadecanoyl-1,2-di-(9Z-octadecenoyl)-sn-glycero-3-phosphoethanolamine <=> H+ + 1,2-(9Z-octadecenoyl)-sn-glycero-3-phosphate + N-(2-hydroxyethyl)octadecanamide
  45536, rxn52106; Rhea 45536, 45537, 45538, 45539
H2O + N-hexadecanoyl-1,2-di-(9Z-octadecenoyl)-sn-glycero-3-phosphoethanolamine <=> H+ + Palmidrol + 1,2-(9Z-octadecenoyl)-sn-glycero-3-phosphate
  45540, rxn52107; Rhea 45540, 45541, 45542, 45543
H2O + N-(5Z,8Z,11Z,14Z-eicosatetraenoyl)-1-(9Z-octadecenoyl)-sn-glycero-3-phosphoethanolamine <=> H+ + 1-Acyl-sn-glycerol 3-phosphate + Anandamide
  45544, rxn52108; Rhea 45544, 45545, 45546, 45547
phycourobilin-L-cysteinyl(84)-[R-phycocyanin alpha-subunit] <=> (2R,3E)-phycoerythrobilin + apo-L-cysteinyl(84)-[R-phycocyanin alpha-subunit]
  45548, rxn52109; Rhea 45548, 45549, 45550, 45551; not balanced as written (CPDFORMERROR)
H2O + N-tetradecanoyl-1,2-di-(9Z-octadecenoyl)-sn-glycero-3-phosphoethanolamine <=> H+ + 1,2-(9Z-octadecenoyl)-sn-glycero-3-phosphate + N-tetradecanoylethanolamine
  45552, rxn52110; Rhea 45552, 45553, 45554, 45555
H2O + N-dodecanoyl-1,2-di-(9Z-octadecenoyl)-sn-glycero-3-phosphoethanolamine <=> H+ + 1,2-(9Z-octadecenoyl)-sn-glycero-3-phosphate + N-dodecanoylethanolamine
  45556, rxn52111; Rhea 45556, 45557, 45558, 45559
[heparosan](n) <=> [acharan](n)
  45568, rxn52112; Rhea 45568, 45569, 45570, 45571; not balanced as written (CPDFORMERROR)
[(1->4)-beta-D-mannuronosyl](n) <=> Alginate
  45572, rxn52113; Rhea 45572, 45573, 45574, 45575; not balanced as written (CPDFORMERROR)
1,5-galactarolactone <=> D-galactaro-1,4-lactone
  45580, rxn52114; dG'0 1.6 +/- 0.2 kcal/mol (eQuilibrator); Rhea 45580, 45581, 45582, 45583
ATP + Carboxylic acid + ACP <=> PPi + AMP + a long-chain fatty acyl-[ACP]
  45588, rxn52115; Rhea 45588, 45589, 45590, 45591; not balanced as written (CPDFORMERROR)
H2O + N,1-dihexadecanoyl-sn-glycero-3-phosphoethanolamine <=> H+ + 1-Palmitoylglycerol 3-phosphate + Palmidrol
  45592, rxn52116; Rhea 45592, 45593, 45594, 45595
H2O + N,1-dihexadecanoyl-2-(9Z,12Z-octadecadienoyl)-sn-glycero-3-phosphoethanolamine <=> H+ + Palmidrol + 1-16:0-2-18:2-phosphatidate
  45596, rxn52117; Rhea 45596, 45597, 45598, 45599
D-galactaro-1,4-lactone => H+ + 5-Dehydro-4-deoxy-D-glucarate
  45600, rxn52118; dG'0 -14.9 +/- 0.5 kcal/mol (eQuilibrator); Rhea 45600, 45601, 45602, 45603
D-glucaro-1,4-lactone => H+ + 5-Dehydro-4-deoxy-D-glucarate
  45604, rxn52119; dG'0 -14.9 +/- 0.5 kcal/mol (eQuilibrator); Rhea 45604, 45605, 45606, 45607
H2O + N-decanoyl-1-hexadecanoyl-2-(9Z,12Z-octadecadienoyl)-sn-glycero-3-phosphoethanolamine <=> H+ + 1-16:0-2-18:2-phosphatidate + N-decanoyl ethanolamine
  45608, rxn52120; Rhea 45608, 45609, 45610, 45611
H2O + N-octanoyl-1-hexadecanoyl-2-(9Z,12Z-octadecadienoyl)-sn-glycero-3-phosphoethanolamine <=> H+ + 1-16:0-2-18:2-phosphatidate + N-octanoyl ethanolamine
  45612, rxn52121; Rhea 45612, 45613, 45614, 45615
H2O + N-hexanoyl-1-hexadecanoyl-2-(9Z,12Z-octadecadienoyl)-sn-glycero-3-phosphoethanolamine <=> H+ + 1-16:0-2-18:2-phosphatidate + N-hexanoyl ethanolamine
  45616, rxn52122; Rhea 45616, 45617, 45618, 45619
H2O + N-butanoyl-1-hexadecanoyl-2-(9Z,12Z-octadecadienoyl)-sn-glycero-3-phosphoethanolamine <=> H+ + 1-16:0-2-18:2-phosphatidate + N-butanoyl ethanolamine
  45620, rxn52123; Rhea 45620, 45621, 45622, 45623
ATP + ACP + (+)-threo-2-amino-3-methylpentanoate <=> PPi + AMP + L-alloisoleucyl-[CmaA peptidyl-carrier protein]
  45624, rxn52124; Rhea 45624, 45625, 45626, 45627; not balanced as written (CPDFORMERROR)
L-alloisoleucyl-[CmaA peptidyl-carrier protein] <=> L-alloisoleucyl-[CmaD peptidyl-carrier protein]
  45628, rxn52125; Rhea 45628, 45629, 45630, 45631; not balanced as written (CPDFORMERROR)
H2O + 1,2-dioctanoyl-sn-glycero-3-phospho-(1D-myo-inositol-3,5-bisphosphate) => Phosphate + 1,2-dioctanoyl-sn-glycero-3-phospho-(1D-myo-inositol-5-phosphate)
  45632, rxn52126; dG'0 -2.9 +/- 0.4 kcal/mol (eQuilibrator); Rhea 45632, 45633, 45634, 45635
H2O + 1,2-dihexadecanoyl-sn-glycero-3-phospho-(1D-myo-inositol-3,5-phosphate) => Phosphate + 1,2-dihexadecanoyl-sn-glycero-3-phospho-(1D-myo-inositol-5-phosphate)
  45636, rxn52127; dG'0 -2.9 +/- 0.4 kcal/mol (eQuilibrator); Rhea 45636, 45637, 45638, 45639
H2O + 1,2-dihexadecanoyl-sn-glycero-3-phospho-(1D-myo-inositol-3-phosphate) => Phosphate + 1,2-dihexadecanoyl-sn-glycero-3-phospho-(1D-myo-inositol)
  45640, rxn52128; dG'0 -4.4 +/- 0.4 kcal/mol (eQuilibrator); Rhea 45640, 45641, 45642, 45643
H2O + C16 sphingomyelin => H+ + Phosphocholine + sphing-4-enine-16-ceramide
  45644, rxn52129; Rhea 45644, 45645, 45646, 45647
CTP + H+ + 1-octadecanoyl-2-(5Z,8Z,11Z,14Z-eicosatetraenoyl)-sn-glycero-3-phosphate <=> PPi + 1-octadecanoyl-2-(5Z,8Z,11Z,14Z-eicosatetraenoyl)-sn-glycero-3-cytidine-5'-diphosphate
  45648, rxn52130; dG'0 -3.0 +/- 0.5 kcal/mol (eQuilibrator); Rhea 45648, 45649, 45650, 45651
CTP + H+ + 1-hexadecanoyl-2-(5Z,8Z,11Z,14Z-eicosatetraenoyl)-sn-glycero-3-phosphate <=> PPi + 1-hexadecanoyl-2-(5Z,8Z,11Z,14Z-eicosatetraenoyl)-sn-glycero-3-cytidine-5'-diphosphate
  45652, rxn52131; dG'0 -3.1 +/- 0.5 kcal/mol (eQuilibrator); Rhea 45652, 45653, 45654, 45655
CTP + H+ + 1,2-di-(5Z,8Z,11Z,14Z)-eicosatetraenoyl-sn-glycero-3-phosphate <=> PPi + 1,2-di-(5Z,8Z,11Z,14Z-eicosatetraenoyl)-sn-glycero-3-cytidine-5'-diphosphate
  45656, rxn52132; dG'0 -3.1 +/- 0.5 kcal/mol (eQuilibrator); Rhea 45656, 45657, 45658, 45659
CTP + H+ + 1-18:0-2-18:2-phosphatidate <=> PPi + 1-octadecanoyl-2-(9Z,12Z-octadecadienoyl)-sn-glycero-3-cytidine-5'-diphosphate
  45660, rxn52133; dG'0 -3.0 +/- 0.5 kcal/mol (eQuilibrator); Rhea 45660, 45661, 45662, 45663
CTP + H+ + 1-stearoyl-2-oleoyl-sn-glycerol 3-phosphate <=> PPi + 1-octadecanoyl-2-(9Z-octadecenoyl)-sn-glycero-3-cytidine-5'-diphosphate
  45664, rxn52134; dG'0 -3.0 +/- 0.5 kcal/mol (eQuilibrator); Rhea 45664, 45665, 45666, 45667